Relations of Homo sapiens MARK4 in Comparative Toxicogenomics Database, through Pathway Commons
This database curates links between chemicals and genes. Its gene-to-gene pairs are inferred by rule, often only because both genes are linked to the same chemical, so the cited papers may not show a direct effect.

MARK4 has its expression controlled by NOG [PMID 27188386].
MARK4 has its state changed by ABCB1 [PMID 25728017, 28903495]; ALAD [PMID 16341691, 19515364, 20510440, 28903495, 30025905, 30081045]; ALDH2 [PMID 28212632, 28903495]; BACH1 [PMID 28903495, 36096218]; GCLM [PMID 25728017, 28903495]; GSTT1 [PMID 25728017, 28903495]; HECTD4 [PMID 28212632, 28903495]; MT2A [PMID 22005883, 28903495]; MYL2 [PMID 28212632, 28903495]; SLC11A2 [PMID 25483413, 28903495]; SLC4A7 [PMID 17687451, 28903495]; STIM1 [PMID 24953315, 28903495]; TRPC1 [PMID 24953315, 28903495]; VDR [PMID 19515364, 20692022, 23433214, 28903495].
MARK4 is affected by 2,3,7,8-tetrachlorodibenzodioxine [PMID 21570461, 22574217]; Resveratrol [PMID 23557933]; aflatoxin B1 [PMID 30157460]; all-trans-retinoic acid [PMID 33167477]; benzo[a]pyrene [PMID 27901495, 30157460]; cadmium atom [PMID 35301059]; caffeine [PMID 35688186]; cinnamaldehyde [PMID 17178418]; cypermethrin [PMID 36063984]; dicrotophos [PMID 28302478]; disodium selenite [PMID 18175754]; dorsomorphin [PMID 27188386]; doxorubicin [PMID 29803840]; fulvestrant [PMID 31601247]; gold molecular entity [PMID 34973136]; lead(0) [PMID 28903495]; leflunomide [PMID 28988120]; paracetamol [PMID 22230336]; phenylmercury acetate [PMID 26272509, 27188386]; rigosertib [PMID 22351695]; thimerosal [PMID 27188386]; titanium dioxide [PMID 34973136]; urethane [PMID 28818685]; valproic acid [PMID 22083351, 25979313]; vanillin [PMID 17178418].